Network: Shigella IpaC to Actin signaling pathway
KEGG network element N01079, Homo sapiens
Type: Pathogen

Definition:
IpaC -> SRC -> CTTN -> ARP2/3 -> (ACTB,ACTG1)

Steps:
(1) IpaC (sipC) activates SRC.
(2) SRC activates CTTN.
(3) CTTN activates ARP2/3 (ACTR2+ACTR3+ARPC1A+ARPC1B+ARPC2+ARPC3+ARPC4+ARPC5+ARPC5L).
(4) ARP2/3 activates (ACTB,ACTG1).

Perturbants:
  K13286 (IpaC)  sipC; invasin C

Genes:
  SRC; SRC proto-oncogene, non-receptor tyrosine kinase (GeneID 6714)
  CTTN; cortactin (GeneID 2017)
  ACTR2; actin related protein 2 (GeneID 10097)
  ACTR3; actin related protein 3 (GeneID 10096)
  ARPC1A; actin related protein 2/3 complex subunit 1A (GeneID 10552)
  ARPC1B; actin related protein 2/3 complex subunit 1B (GeneID 10095)
  ARPC2; actin related protein 2/3 complex subunit 2 (GeneID 10109)
  ARPC3; actin related protein 2/3 complex subunit 3 (GeneID 10094)
  ARPC4; actin related protein 2/3 complex subunit 4 (GeneID 10093)
  ARPC5; actin related protein 2/3 complex subunit 5 (GeneID 10092)
  ARPC5L; actin related protein 2/3 complex subunit 5 like (GeneID 81873)
  ACTB; actin beta (GeneID 60)
  ACTG1; actin gamma 1 (GeneID 71)

Network maps:
  Shigella (nt06182)

Pathways:
  Shigellosis (hsa05131)

Diseases:
  Shigellosis (H00299)

References:
  Mounier J et al. The IpaC carboxyterminal effector domain mediates Src-dependent actin polymerization during Shigella invasion of epithelial cells. PLoS Pathog 5:e1000271 (2009) doi:10.1371/journal.ppat.1000271
  Bougneres L et al. Cortactin and Crk cooperate to trigger actin polymerization during Shigella invasion of epithelial cells. J Cell Biol 166:225-35 (2004) doi:10.1083/jcb.200402073
  Selbach M and Backert S. Cortactin: an Achilles' heel of the actin cytoskeleton targeted by pathogens. Trends Microbiol 13:181-9 (2005) doi:10.1016/j.tim.2005.02.007
